hypothetical protein (PA4279)

Organism: Pseudomonas aeruginosa PAO1
Location: Cytoplasmic
Specific function: pantothenate kinase activity